Molybdopterin biosynthesis in Syntrophobacter fumaroxidans (strain DSM 10017 / MPOB)

Class: Cofactor biosynthesis

Member: Cyclic pyranopterin monophosphate synthase, gene moaC (Sfum_2612), UniProt A0LLI8, EC 4.6.1.17
  (8S)-3',8-cyclo-7,8-dihydroguanosine 5'-triphosphate = cyclic pyranopterin phosphate + diphosphate [RHEA:49580]
  Evidence for the pathway: by sequence model
